Relations of Homo sapiens HILPDA in Comparative Toxicogenomics Database, through Pathway Commons
Gene-to-gene relations here were derived automatically, often by joining two papers through a shared chemical. They need not mean that one gene acts on the other.

HILPDA has its expression controlled by INS [PMID 28628672]; PIK3CA [PMID 20453058]; TNF [PMID 30547786].
HILPDA is affected by 1,10-phenanthroline [PMID 19502547]; 17beta-estradiol [PMID 31614463]; 3-isobutyl-1-methyl-7H-xanthine [PMID 28628672]; 4,4'-sulfonyldiphenol [PMID 28628672]; 6alpha-methylprednisolone [PMID 19192274]; Arsenic Trioxide [PMID 15725085]; BKM120 [PMID 36139627]; CH-223191 [PMID 28655636]; Lactic Acid [PMID 30851411]; Lithium [PMID 21092101]; N(alpha)-methyl-L-tryptophan [PMID 31054353]; Rosiglitazone [PMID 20847119]; Vincristine [PMID 23649840]; acetaldehyde [PMID 23416264]; acrylamide [PMID 32763439]; alpha phellandrene [PMID 25075043]; amphotericin B [PMID 28534445]; aristolochic acid A [PMID 33212167]; atrazine [PMID 22378314]; azathioprine [PMID 19192274]; benzo[a]pyrene [PMID 27901495, 32234424]; benzo[a]pyrene diol epoxide I [PMID 20382639]; bisphenol F [PMID 28628672]; butanal [PMID 26079696]; cadmium atom [PMID 21120746].
HILPDA is affected by carbamazepine [PMID 25979313]; celastrol [PMID 17010675]; cisplatin [PMID 27392435]; cobalt dichloride [PMID 22202117]; cobalt(2+) sulfate [PMID 19502547]; copper(II) sulfate [PMID 19549813]; cyclosporin A [PMID 20106945, 25562108]; dexamethasone [PMID 28628672]; dioxygen [PMID 19502547, 20880076, 24236059, 24403227]; doxorubicin [PMID 22908232]; ethanol [PMID 23378141]; folic acid [PMID 23378141]; formaldehyde [PMID 20655997]; gedunin [PMID 17010675]; hexadecanoic acid [PMID 30547786]; hydrogen peroxide [PMID 20044591]; indometacin [PMID 28628672]; iron dichloride [PMID 35984750]; isotretinoin [PMID 20436886]; leflunomide [PMID 28988120]; malathion [PMID 37047231]; methotrexate [PMID 19192274]; motexafin gadolinium [PMID 16357179]; nickel atom [PMID 24768652]; nickel dichloride [PMID 21455298].
HILPDA is affected by nickel sulfate [PMID 17382205]; oleic acid [PMID 30547786]; paracetamol [PMID 29067470]; pentanal [PMID 26079696]; perfluorooctanoic acid [PMID 36326898]; pioglitazone [PMID 20847119]; piroxicam [PMID 19192274]; quercetin [PMID 21632981]; quinolin-8-ol [PMID 21632981]; resorcinol [PMID 22623647]; silicon dioxide [PMID 25895662]; sodium aurothiomalate [PMID 19192274]; sotorasib [PMID 36139627]; sunitinib [PMID 31533062]; tert-butyl hydroperoxide [PMID 20847119]; trametinib [PMID 36139627]; troglitazone [PMID 20847119]; tunicamycin [PMID 22378314]; urethane [PMID 28818685]; valproic acid [PMID 23179753]; vandetanib [PMID 16052530]; zinc acetate [PMID 16357179]; zinc dichloride [PMID 22202117]; zinc sulfate [PMID 16330358].